Possible Homo sapiens genes, matched automatically to the figure's text: PRKCQ, DDX6, PUS10, CD247, HLA-DRA, CCR3, CCR4, LINC01934, INAVA, ARHGAP31, GATD3, HLA-DQB3, PARK7, HLA-DQA1, UBASH3A, CD80, CD28, TNFAIP3, CD4

Caption: (A) Network of interactions between the SNPs significantly associated with CD. The association of SNPs with celiac disease was analyzed using PLINK v1.07, and 18 significantly associated SNPs were tested for interactions using the SNP interaction pattern identifier of the R package SIPI. 48 pairs of SNP-SNP interactions were identified as significant from this analysis. Hub SNPs from this analysis include rs1018326, rs10800746, rs6441961, rs2395182, rs10892258 and rs5891164. (B) Network of interactions between the genes significantly associated with CD. The genes corresponding to the 18 significantly associated SNPs shown in Fig. 1 were tested for interactions using the R package SIPI. In the case of HLA-DQ2.5, HLA-DQ2.2 and HLA-DQ8 which are haplotypes, the actual gene names are shown instead of the haplotype names. (C) Cartoon depicting some of the molecules involved in the T cell activation through the T cell receptor signaling pathway downstream to binding of gliadin peptides to HLA-DQ2 (or HLA-DQ8). The proteins depicted here correspond to the products of genes that were significantly associated with CD in this study. TCR – T cell receptor. NF-κB – nuclear factor kappa B
Paper: Associations of non-HLA gene polymorphisms with celiac disease in India. Balakrishnan S. Ramakrishna, et al. Sci Rep. 2026;16(NA). PMC13168303, F1
Pathway figure: Network of interactions between the SNPs significantly associated with CD
